Automatic matches of the figure's words to Homo sapiens gene names (unchecked): MYD88, TRAF3, IRF3, TIRAP, IRAK4, IRAK2, IRAK1, TRAF6, TLR4, CD14

Caption: LPS–TLR4 signaling cascades in nucleated cells. LPS-binding protein (LBP) binds to LPS, inducing the exposure of the lipid A moiety and acting as a lipid-transfer protein. LBP drives the interaction of LPS with CD14, a glycosylphosphatidyl inositol-anchored glycoprotein. CD14 acts as a monocyte membrane coreceptor, but it can be released as a soluble protein. The interaction with CD14 allows the transfer of LPS to myeloid differentiation factor 2 (MD-2), a protein that interacts and cooperates with TLR4, activating the signal transduction. MyD88-dependent pathway involves MyD88, TIRAP, IRAK4, and IRAK 1/2, constituting the Myddosome. It activates TRAF6, which in turn activates two transcription factors (AP-1 and NF-κB) that allow the expression of proinflammatory cytokines. MyD88-independent pathway does not involve MyD88, but activates TRAF3, which in turn activates IRF3, another transcription factor, involved in type I interferon expression [,,,].
Paper: The Controversial Role of LPS in Platelet Activation In Vitro. Luca Galgano, et al. Int J Mol Sci. 2022 Sep;23(18):10900. PMC9505944, F2
Pathway figure: Controversial Role of LPS in Platelet Activation In Vitro
